AT4G35760, thiol-disulfide oxidoreductase LTO1 (Arabidopsis thaliana)
============================================================

Lipid-related gene in the LIPID MAPS Proteome Database (LMP011353). Gene ID 829729. UniProt Q8L540.

Synonyms: F4B14.2
Alternate names: thiol-disulfide oxidoreductase LTO1
EC Number: 1.1.4.-
Summary: Encodes a bimodular enzyme comprising an integral domain homologous to the catalytic subunit of mammalian vitamin K epoxide reductase (VKORC1, EC 1.1.4.1) that is fused to a soluble thioredoxin-like moiety. Using yeast microsomes as a recombinant system, it was shown that the VKORC1 domain of At4g35760 functions as a stringent naphthoquinone reductase, and that its reduced Trx-like partner can serve as its electron donor. Located in plastid.
Disruption Phenotype: Severe growth defects due to a limitation in the electron flow from PSII. {ECO:0000269 PubMed:22209765, ECO:0000269 PubMed:23689258}.
Function: Thiol-disulfide oxidoreductase catalyzing disulfide bond formation of chloroplast proteins and involved in redox regulation and photosynthetic electron transport. Required for the assembly of photosystem II (PSII) through the formation of disulfide bond in PSBO, a subunit of the PSII oxygen-evolving complex in the thylakoid lumen. Involved in the formation of disulfide bonds in the lumenal protein FKBP13. In vitro, reduces phylloquinone (vitamin K1) and menaquinone (vitamin K2) to their respective quinol. Cannot reduce phylloquinone epoxide to phylloquinone. {ECO:0000269 PubMed:20626653, ECO:0000269 PubMed:21781282, ECO:0000269 PubMed:22209765, ECO:0000269 PubMed:23689258}.
Similarity: Belongs to the VKOR family. {ECO:0000305}.
Subcellular Location: Plastid, chloroplast thylakoid membrane {ECO:0000305 PubMed:20626653, ECO:0000305 PubMed:21781282}; Multi- pass membrane protein {ECO:0000305 PubMed:20626653, ECO:0000305 PubMed:21781282}.
Subunit: Interacts with the PSII subunits PSBO1 and PSBO2. {ECO:0000269 PubMed:22209765}.
Tissue Specificity: Expressed in cotyledons, rosette leaves, stems, cauline leaves and flowers. {ECO:0000269 PubMed:20626653}.
GO function: quinone binding (IEA); NAD(P)H dehydrogenase (quinone) activity (IDA)
GO process: photosystem II assembly (IMP)
GO component: chloroplast (IDA); integral component of membrane (IEA); plastid (IDA); thylakoid (IEA)
Domains: Thioredoxin-like fold; Vitamin K epoxide reductase